Relations of Homo sapiens SRARP in Comparative Toxicogenomics Database, through Pathway Commons

SRARP is affected by aflatoxin B1 [PMID 21641981]; all-trans-retinoic acid [PMID 23830798]; benzo[a]pyrene [PMID 27901495]; benzo[a]pyrene diol epoxide I [PMID 26238291]; bisphenol A [PMID 30903817]; caffeine [PMID 35688186]; coumestrol [PMID 19167446]; dicrotophos [PMID 28302478]; dioxygen [PMID 26516004]; leflunomide [PMID 28988120]; quercetin [PMID 21632981]; urethane [PMID 28818685].